Organism: Thermoplasma volcanium (strain ATCC 51530 / DSM 4299 / JCM 9571 / NBRC 15438 / GSS1)

Sub-pathway: FMN from riboflavin (CTP route)
Step 1 of 1: Riboflavin kinase, gene ribK (TV0519), UniProt Q97BD7, EC 2.7.1.161
  riboflavin + CTP = CDP + FMN + H(+) [RHEA:25021]
  Cofactors: Mg(2+)

Pathway: FMN biosynthesis (cofactor biosynthesis) in Thermoplasma volcanium (strain ATCC 51530 / DSM 4299 / JCM 9571 / NBRC 15438 / GSS1).
